Drug group: Epinastine
KEGG drug group DG01116

Class
* Anti-allergic agent
* DG01557  Histamine receptor antagonist
* DG01482  Histamine receptor H1 antagonist

Members
* D07900  Epinastine (INN)
* D01713  Epinastine hydrochloride (JAN)  <JP/US>

Comment
* ATC code: R06AX24 S01GX10
